ADP-sugar (Homo sapiens): relations recorded in HumanCyc
These relations were computed from reaction records, so a cited paper may support only one of the underlying steps.

ADP-sugar is used to produce adenosine 5'-monophosphate(2-); alpha-D-hexose 1-phosphate(2-).